Curated chemical-gene interactions, Comparative Toxicogenomics Database
Organism: organism not stated

Interactions in context:
- the compound binds to and results in increased activity of HTR1B protein (PMID 10427351, 9660035)
- the compound binds to and results in increased activity of HTR1D protein (PMID 10427351, 9660035)

Compound: zolmitriptan (MeSH C089750)
